NAD(+) biosynthesis in Burkholderia orbicola (strain AU 1054)

Class: Cofactor biosynthesis

Sub-pathway: NAD(+) from deamido-NAD(+) (ammonia route)
Step 1 of 1: NH(3)-dependent NAD(+) synthetase, gene nadE (Bcen_3089), UniProt Q1BQX0, EC 6.3.1.5
  deamido-NAD(+) + NH4(+) + ATP = AMP + diphosphate + NAD(+) + H(+) [RHEA:21188]
  Function: Catalyzes the ATP-dependent amidation of deamido-NAD to form NAD. Uses ammonia as a nitrogen source.
  Evidence for the pathway: by sequence model

Sub-pathway: nicotinate D-ribonucleotide from nicotinate
Step 1 of 1: Nicotinate phosphoribosyltransferase, gene pncB (Bcen_0621), UniProt Q1BXX4, EC 6.3.4.21
  5-phospho-alpha-D-ribose 1-diphosphate + nicotinate + ATP + H2O = nicotinate beta-D-ribonucleotide + ADP + phosphate + diphosphate [RHEA:36163]
  Function: Catalyzes the synthesis of beta-nicotinate D-ribonucleotide from nicotinate and 5-phospho-D-ribose 1-phosphate at the expense of ATP.
  Evidence for the pathway: by sequence model

Sub-pathway: quinolinate from iminoaspartate
Step 1 of 1: Quinolinate synthase, gene nadA (Bcen_1895), UniProt Q1BUA7, EC 2.5.1.72
  iminosuccinate + dihydroxyacetone phosphate => quinolinate + phosphate + 2 H2O + H(+) [RHEA:25888]
  Cofactors: [4Fe-4S] cluster
  Location: Cytoplasm
  Evidence for the pathway: by sequence model
